RTN3: pathway-derived functional interactions
Reactome functional interaction network. Organism: Homo sapiens.

RTN3 is acted on by [expression control] EP300.
RTN3 is functionally linked, without direction, to [same complex, shared input] LRFN2, LRFN3.